A compound

Properties:
Formula: C86H143N7O21P2
Exact mass: 1671.9812
Mol weight: 1673.03

Reactions:
UDPMurNAc(oyl-L-Ala-D-gamma-Glu-L-Lys-D-Ala-D-Ala) + di-trans,poly-cis-Undecaprenyl phosphate <=> UMP + this compound (R05629, EC 2.7.8.13)
this compound + UDP-N-acetyl-alpha-D-glucosamine <=> Undecaprenyl-diphospho-N-acetylmuramoyl-(N-acetylglucosamine)-L-alanyl-gamma-D-glutamyl-L-lysyl-D-alanyl-D-alanine + UDP (R05662, EC 2.4.1.227)

Pathways:
Peptidoglycan biosynthesis (map00550)
Metabolic pathways (map01100)

Classification:
Lipids > PR  Prenol lipids > PR03 Polyprenols > PR0303 Bactoprenol diphosphates

This compound is MurAc(oyl-L-Ala-D-gamma-Glu-L-Lys-D-Ala-D-Ala)-diphospho-undecaprenol.
KEGG compound C04851
Also called: Undecaprenyl-diphospho-N-acetylmuramoyl-L-alanyl-gamma-D-glutamyl-L-lysyl-D-alanyl-D-alanine

Comment:
Same as: G10552

Cross-references:
PubChem: 7408
ChEBI: 37738
J-GLOBAL: J2.756.131D
